2-(morpholin-4-yl)benzo(h)chromen-4-one
organism not stated, Comparative Toxicogenomics Database, MeSH C479235

2-(morpholin-4-yl)benzo(h)chromen-4-one results in decreased activity of protein:
- PRKDC (PMID 20826841)
